MNXR144798: Anteisobranched phosphatidylethanolamine synthesis

Reaction: Anteisobranched phosphatidylethanolamine (MNXM16088) = 0.0006954 Dianteisoheptadecanoylphosphatidylethanolamine (MNXM7294) + 0.0007541 Dianteisopentadecanoylphosphatidylethanolamine (MNXM7295)
Not balanced or not checked.
Compounds:
- Anteisobranched phosphatidylethanolamine (MNXM16088; seedM:cpd16675)
- Dianteisoheptadecanoylphosphatidylethanolamine (MNXM7294; seedM:cpd15696)
- Dianteisopentadecanoylphosphatidylethanolamine (MNXM7295; seedM:cpd15699)

The same reaction in each source database:
- ModelSEED rxn12467 (Anteisobranched phosphatidylethanolamine synthesis): 0.0006954 Dianteisoheptadecanoylphosphatidylethanolamine + 0.0007541 Dianteisopentadecanoylphosphatidylethanolamine = Anteisobranched phosphatidylethanolamine
